Equation: 6-deoxy-6-sulfo-D-fructose + D-glyceraldehyde 3-phosphate = 4-deoxy-4-sulfo-D-erythrose + D-xylulose 5-phosphate
Left side:
- 6-deoxy-6-sulfo-D-fructose [6-deoxy-6-sulfo-D-fructofuranose(1−)]: CHEBI:77133; formula C6H11O8S, charge -1; SMILES O=S(=O)([O-])C[C@H]1OC(O)(CO)[C@@H](O)[C@@H]1O
- D-glyceraldehyde 3-phosphate [D-glyceraldehyde 3-phosphate(2−)]: CHEBI:59776; formula C3H5O6P, charge -2; SMILES O=C[C@H](O)COP(=O)([O-])[O-]
Right side:
- 4-deoxy-4-sulfo-D-erythrose [4-deoxy-4-sulfo-D-erythrose(1−)]: CHEBI:189857; formula C4H7O6S, charge -1; SMILES O=C[C@H](O)[C@H](O)CS(=O)(=O)[O-]
- D-xylulose 5-phosphate [D-xylulose 5-phosphate(2−)]: CHEBI:57737; formula C5H9O8P, charge -2; SMILES O=C(CO)[C@@H](O)[C@H](O)COP(=O)([O-])[O-]
Reaction SMILES (left to right): O=S(=O)([O-])C[C@H]1OC(O)(CO)[C@@H](O)[C@@H]1O.[H]C(=O)[C@H](O)COP(=O)([O-])[O-]>>O=C[C@H](O)[C@H](O)CS(=O)(=O)[O-].O=C(CO)[C@@H](O)[C@H](O)COP(=O)([O-])[O-]
Status: approved, chemically balanced.

Enzymes curated in Swiss-Prot (2 proteins, 1 organisms):
- Clostridium sp. (strain MSTE9): sqwG (J0MXK0; physiological direction left-to-right; experimental); sqwH (J1H0Z7; physiological direction left-to-right; experimental)

Enzyme classification: EC 2.2.1.15, 6-deoxy-6-sulfo-D-fructose transketolase
Cross-references: MetaCyc RXN-22969; KEGG R13000
Comment: Published in: Liu, J., Wei, Y., Ma, K., An, J., Liu, X., Liu, Y., Ang, E.L., Zhao, H. and Zhang, Y. Mechanistically diverse pathways for sulfoquinovose degradation in bacteria. ACS Catal. 11 (2021) 14740–14750. DOI:10.1021/acscatal.1c04321
Rhea entry RHEA:70803.
